MNXR168440: reaction in the MetaNetX namespace

Reaction: hexadecanoate + H(+) + O2 + NADPH = 15-hydroxyhexadecanoate + NADP(+) + H2O
Mass and charge balanced.
Compounds:
- hexadecanoate (MNXM108; chebi:7896), C16H31O2, charge -1, SMILES CCCCCCCCCCCCCCCC(=O)[O-]
- H(+) (MNXM1; mnx:PROTON), H, charge 1, SMILES [H+]
- O2 (MNXM735438; chebi:15379), O2, charge 0, SMILES O=O
- NADPH (MNXM738702; chebi:57783), C21H26N7O17P3, charge -4, SMILES NC(=O)C1=CN([C@@H]2O[C@H](COP(=O)([O-])OP(=O)([O-])OC[C@H]3O[C@@H](N4C=NC5=C4N=CN=C5N)[C@H](OP(=O)([O-])[O-])[C@@H]3O)[C@@H](O)[C@H]2O)C=CC1
- 15-hydroxyhexadecanoate (MNXM23919; chebi:83936), C16H31O3, charge -1, SMILES CC(O)CCCCCCCCCCCCCC(=O)[O-]
- NADP(+) (MNXM5; chebi:58349), C21H25N7O17P3, charge -3, SMILES NC(=O)C1=CC=C[N+]([C@@H]2O[C@H](COP(=O)([O-])OP(=O)([O-])OC[C@H]3O[C@@H](N4C=NC5=C4N=CN=C5N)[C@H](OP(=O)([O-])[O-])[C@@H]3O)[C@@H](O)[C@H]2O)=C1
- H2O (WATER; mnx:WATER), H2O, charge 0, SMILES [H]O[H]

The same reaction in each source database:
- Rhea 43980: hexadecanoate + NADPH + O2 + H(+) = 15-hydroxyhexadecanoate + NADP(+) + H2O
